BMP4 (bone morphogenetic protein 4)
Signalling relations curated in SPIKE. Organism: Homo sapiens.

- Member of: BMPs (family)
- Upstream: LHX2 activates (+) BMP4 by transcription regulation [Yun 2009, PMID 19906857]
- Upstream: NOTCH1 activates (+) BMP4 by transcription regulation [Daudet 2007, PMID 17537801]
- Upstream: SIX1 activates (+) BMP4 [Zheng 2003, PMID 12874121]
- Interacts with: ZFYVE9 (IP) [PMID 15231748, 16189514]; BMPR1A (IP) [PMID 16189514]